Left side:
- (glycyl)(n)-glycyl-L-glutamyl-[protein]: POLYMER:17208; formula C7H9N2O4(C2H3NO)n, charge (-1)(0)n; polymer of CHEBI:167891
- glycine [glycine zwitterion]: CHEBI:57305; formula C2H5NO2, charge 0; SMILES [NH3+]CC(=O)[O-]
- ATP [ATP(4−)]: CHEBI:30616; formula C10H12N5O13P3, charge -4; SMILES Nc1ncnc2c1ncn2[C@@H]1O[C@H](COP(=O)([O-])OP(=O)([O-])OP(=O)([O-])[O-])[C@@H](O)[C@H]1O
Right side:
- (glycyl)(n+1)-glycyl-L-glutamyl-[protein]: POLYMER:17209; formula C7H9N2O4(C2H3NO)n+1, charge (-1)(0)n+1; polymer of CHEBI:167891
- ADP [ADP(3−)]: CHEBI:456216; formula C10H12N5O10P2, charge -3; SMILES Nc1ncnc2c1ncn2[C@@H]1O[C@H](COP(=O)([O-])OP(=O)([O-])[O-])[C@@H](O)[C@H]1O
- phosphate [hydrogenphosphate]: CHEBI:43474; formula HO4P, charge -2; SMILES O=P([O-])([O-])O
- H(+) [hydron]: CHEBI:15378; formula H, charge 1; SMILES [H+]
Status: approved, chemically balanced.

Enzymes curated in Swiss-Prot (3 proteins, 3 organisms):
- Mus musculus (Mouse): Ttll10, Protein polyglycylase TTLL10 (A4Q9F3; physiological direction left-to-right; experimental; PMID:18331838, PMID:19427864, PMID:19524510)
- Macaca fascicularis (Crab-eating macaque) (Cynomolgus monkey): TTLL10, Protein polyglycylase TTLL10 (Q4R7H0; physiological direction left-to-right; by similarity)
- Rattus norvegicus (Rat): Ttll10, Protein polyglycylase TTLL10 (Q5XI57; physiological direction left-to-right; by similarity)

Literature: PMID:18331838

These participants make up RHEA:67184: (glycyl)(n)-glycyl-L-glutamyl-[protein] + glycine + ATP = (glycyl)(n+1)-glycyl-L-glutamyl-[protein] + ADP + phosphate + H(+)
